EEF1AKMT4-ECE2 readthrough transcript protein (gene EEF1AKMT4-ECE2, UniProt P0DPD8, HMDBP12655)

Organism: Homo sapiens
EC: 3.4.24.71, 2.1.1.-
Specific function: Converts big endothelin-1 to endothelin-1. May also have methyltransferase activity (By similarity). May play a role in amyloid-beta processing (By similarity).
Domains: Peptidase_M13 (PF01431), Peptidase_M13_N (PF05649), Methyltransf_25 (PF13649)

Associated metabolites:
Big endothelin

Gene Ontology:
Biological process: heart development; protein processing; cardioblast differentiation; brain development; methylation
Cellular component: plasma membrane; Golgi membrane; integral to membrane; transport vesicle membrane
Molecular function: metal ion binding; metalloendopeptidase activity; methyltransferase activity

References:
PMID 15592455, PMID 16641997, PMID 11718899